MNXR177823: C87-trans-keto-mycolate O-mycolyltransferase

Reaction: 6-O-trans-keto-mycolyl-beta-D-mannopyranosyl-1-phosphoheptaprenol + a holo acp domain within a [polyketide synthase] = a C87-trans-keto-mycolate-[pks13] + D-mannopyranosyl-1-phosphoheptaprenol
Not balanced or not checked.
Compounds:
- 6-O-trans-keto-mycolyl-beta-D-mannopyranosyl-1-phosphoheptaprenol (MNXM10386; metacycM:CPD1G-108), C127H234O12P, charge -1, SMILES CCCCCCCCCCCCCCCCCCCCCCCCCCC(C(=O)OC[C@H]1O[C@H](OP(=O)([O-])OC/C=C(\C)CC/C=C(\C)CC/C=C(\C)CC/C=C(\C)CC/C=C(\C)CC/C=C(\C)CCC=C(C)C)[C@@H](O)[C@@H](O)[C@@H]1O)[C@H](O)CCCCCCCCCCCCCCCCC1CC1C(C)CCCCCCCCCCCCCCCCC(=O)C(C)CCCCCCCCCCCCCCCCC
- a holo acp domain within a [polyketide synthase] (MNXM3339; metacycM:Polyketide-ACP-Proteins), C14H25N3O8PS*2, charge -1, SMILES [*]N[C@@H](COP(=O)([O-])OCC(C)(C)[C@@H](O)C(=O)NCCC(=O)NCCS)C([*])=O
- a C87-trans-keto-mycolate-[pks13] (MNXM10862; metacycM:C87-trans-keto-mycolate-pks13), C86H167O3*, charge 0, SMILES [*]C(=O)C(CCCCCCCCCCCCCCCCCCCCCCCCCC)[C@H](O)CCCCCCCCCCCCCCCCC1CC1C(C)CCCCCCCCCCCCCCCCC(=O)C(C)CCCCCCCCCCCCCCCCC
- D-mannopyranosyl-1-phosphoheptaprenol (MNXM3574; metacycM:CPD1G-69), C41H68O9P, charge -1, SMILES CC(C)=CCC/C(C)=C/CC/C(C)=C/CC/C(C)=C/CC/C(C)=C/CC/C(C)=C/CC/C(C)=C/COP(=O)([O-])O[C@H]1O[C@H](CO)[C@@H](O)[C@H](O)[C@@H]1O

The same reaction in each source database:
- ModelSEED rxn26612 (C87-trans-keto-mycolate O-mycolyltransferase; RXN1G-292.c): C87-trans-keto-mycolate-pks13 + D-mannopyranosyl-1-phosphoheptaprenol = 6-O-trans-keto-mycolyl-beta-D-mannopyranosyl-1-phosphoheptaprenol + Polyketide-ACP-Proteins
